Possible Homo sapiens genes, matched automatically to the figure's text: LUC7L2, WASF1, SYN2, CNKSR2, CHD9, NELL2, FMC1-LUC7L2, ATP6V0A1, ZBTB18, PLCB1, KCNAB1, NTRK3, DLGAP2, TMSB4Y, NALF1, EPHA6, CADM2, ADGRB3, RTN1, ATP2B1, ZBTB20, FRMPD4, COPS9, YWHAB, PPM1E, SLIT3, LRRTM4, NBEA, PGM2L1, ATP1B1, GRIN1, DLG2, TTC3, PJA2, SELENOW, AHCYL2, CALM2, NEGR1, ANK3, MEG3, NLGN1, TENM2, LSAMP, FKBP1A, NSG2, PPP3CA, ANKS1B, TCF4, CHN1, FKBP1C, RTN3, GNAQ, ACTR3, ZNF706, GABRB1, PRKCE, NKAIN2, CACNB2, PTMS, KIRREL3, CSMD3, OPCML, DPP6, GPM6B, RFX3, LRP1B, NAV3, BASP1, YWHAG, YWHAH, PCP4, SYT1, PPFIA2, ERC2, MMD, SHISA6, NCDN, MT3, RBFOX1, YWHAZ, RALYL, PCDH9, SPHKAP, NPTN, NRG3, SYT11, CTNND2, MAPT, ATP1A3, CCK, HPCA, FRRS1L, PRICKLE2, MAGI2, MAP1B, OLFM1, DAB1, PLXNA4, SYP, ARF3, CSNK1A1, HIVEP2, SERINC1, ATP6V1G2-DDX39B, GRIA2, CELF2, RPLP1, LINGO2, CAMK2A, PTPRO, FTH1, AUTS2, NR3C2, GRM5, GRIA1, SCN2A, NRGN, TSC22D1, ATP2A2, APP, CPLX2, GABRB3, NFIB, THY1, CADPS, NAPB, KCNIP4, PAFAH1B1, GRIN2B, KIF1B, DOCK4, NSF, PFN2, RAB6A, TRPM3, GABARAPL1, CDK5R1, DGKH, HSP90AB1, PRKCA, PPP3CB, ENO2, GRIK2, CAMK2B, ACTB, SLC25A4, MSRA, BTBD9, CSMD1, GALNT17, RTN4, THRA, VAMP2, RYR3, MAPK10, MAP4, SYN1, MTPN, SLC12A5, ELAVL3, ANK2, CACNA2D3, YWHAE, ACTR2, TSPAN13, ARF1, PRKCB, SYNJ1, ACTG1, DNAJC5, ATP6V1A, SLC24A3, CPE, OXR1, UBE2E2, RBFOX3, SUB1, SNHG11, CLSTN1, CAMKV, SCN1B, FAM131A, PTPRS, KCNMA1, MAD1L1, R3HDM1, PPP1R9A, CX3CL1, DNM1, SERP2, RAB6B, GNAS, STMN3, SNAP25, NOS1AP, ARL15, EXOC6B, ATXN7L3B, SORT1, CELF4, SPTAN1, MATR3, DYNLL2, SON, HSPE1, DYNLRB1, COX14, SLC25A3, COX5B, YWHAQ, SEM1, BEX3, RAB34, MIF, NEDD8, ZBTB7A, KIFAP3, ELAVL2, NDUFA6, SLC22A17, NLRC4, UQCC2, TIMM8B, SYNGR3, SV2A, RAB7A, ARL3, HSP90AA1, TMEM256, PSAP, DNAJA1, ATP6V1F, COA3, ATP5MC3, TBCA, C19orf53, SELENOM, MLF2, NISCH, KLRB1, GLG1, CPLX1, NDUFC1, TMEM256-PLSCR3, NARS1, NDUFB9, CISD1, SYNGR1, NDUFA11, NDUFA3, PRKAR1B, NDUFB10, NDUFA7, HNRNPC, HNRNPCL2, SNAP47, CHMP4B, RBBP6, GABBR1, NDUFV3, UBL5, BEX1, PNKD, COX5A, NDUFS6, RTF1, C5orf24, ELOB, ZC3H15, SARS1, YPEL3, SPOCK2, NDUFA12, NDUFC2, POMP, MYL6, PSMA7, MRPS12, ANAPC13, GUK1, UQCRB, LAMTOR2, NDUFB3, NCBP2AS2, VPS8, NENF, COX17, NDN, TCEAL9, RABGEF1, USP50, NOP10, ATP9A, DDIT3, NDUFS7, HIGD1A, BOLA2B, WBP2, SMIM29, NDUFB2, REX1BD, MRPL30, COPRS, HIGD2A, ATOX1, HP1BP3, ASXL3, FAH, DDX24, BOLA2, PCBP1, EDF1, PFN1, FKBP3, NDUFB11, RNPS1, HCFC1R1, PDAP1, MYO10, DYNC1H1, HIGD2B, ACO2, ANP32D, FKBP8, SMS, DTNB, ANP32A, VEGFB, GOLGB1, GRB14, FGFR2, CRYAB, FNBP1, SRP14, GATM, MBP, SCD, ST18, TUBB4A, TMEFF2, DESI1, CNP, RNF7, PLP1, YPEL2, TTLL7, MAL, UGT8, MOG, RNF220, MOBP, ZEB2, FTL, PLCL1, ARPC1A, MAG, TSPAN2, DPYSL2, PTMA, ENPP2, OPALIN, ERMN, QDPR, PTPRD, SLC24A2, DOCK10, PHLPP1, ARHGAP23, FRMD5, APLP1, PRR5L, CSRP1, PDE4B

Caption: Larger nodes (genes) represent key drivers (KDs) of pathways, and smaller nodes are the key driver neighbors. Node colors correspond to pathways. Node borders correspond to the GWAS p value of the top-mapped SNP in the SNP-by-mTBI interaction term. a Excitatory neuron KDs contain genes in the synaptic signaling pathway. b Inhibitory neuron KDs are involved mainly in mitochondrial organization. c Oligodendrocyte KDs are involved in myelination and glial cell development
Paper: Neuronal and glial networks interact with traumatic brain injury to modulate cognition in ABCD study. Michael Cheng, et al. NPJ Syst Biol Appl. 2026;12(NA). PMC13128933, F3
Pathway figure: Hippocampus cell type gene regulatory networks of learning and memory pathways that interact with mTBI
